flavone synthase II
Rhea reaction RHEA:57680

Enzyme classification: EC 1.14.19.76, flavone synthase II
Equation: a flavanone + reduced [NADPH--hemoprotein reductase] + O2 = a flavone + oxidized [NADPH--hemoprotein reductase] + 2 H2O + H(+)
Left side:
- a flavanone [flavanones]: CHEBI:28863; formula C15H2O2R10, charge 0; SMILES *c1c(*)c(*)c(C2Oc3c(*)c(*)c(*)c(*)c3C(=O)C2*)c(*)c1*
- reduced [NADPH--hemoprotein reductase]: GENERIC:11964; reactive part FMNH2 (CHEBI:57618)
- O2 [dioxygen]: CHEBI:15379; formula O2, charge 0; SMILES O=O
Right side:
- a flavone [flavones]: CHEBI:24043; formula C15O2R10, charge 0; SMILES *c1c(*)c(*)c(-c2oc3c(*)c(*)c(*)c(*)c3c(=O)c2*)c(*)c1*
- oxidized [NADPH--hemoprotein reductase]: GENERIC:11965; reactive part FMN (CHEBI:58210)
- H(+) [hydron]: CHEBI:15378; formula H, charge 1; SMILES [H+]
- 2 x H2O [water]: CHEBI:15377; formula H2O, charge 0; SMILES O
Reaction SMILES (left to right): *C1=C(*)C(*)=C(C2OC3=C(C(=O)C2*)C(*)=C(*)C(*)=C3*)C(*)=C1*.CC1=C(C)C=C2C(=C1)NC1=C(NC(=O)NC1=O)N2C[C@H](O)[C@H](O)[C@H](O)COP(=O)([O-])[O-].O=O>>*C1=C(*)C(*)=C(C2=C(*)C(=O)C3=C(O2)C(*)=C(*)C(*)=C3*)C(*)=C1*.CC1=C(C)C=C2C(=C1)/N=C1/C(=O)[N-]C(=O)N=C1N2C[C@H](O)[C@H](O)[C@H](O)COP(=O)([O-])[O-].[H]O[H].[H]O[H].[H+]
Status: approved, chemically balanced.
Cross-references: MetaCyc RXN-19646

Enzymes curated in Swiss-Prot (3 proteins, 3 organisms):
- Gerbera hybrida (Daisy): CYP93B2, Cytochrome P450 93B2 (Q9XGT9; physiological direction left-to-right; experimental; PMID:10652133)
- Glycine max (Soybean) (Glycine hispida): CYP93B16, Cytochrome P450 93B16 (E9KBR8; physiological direction left-to-right; experimental; PMID:20132953)
- Oryza sativa subsp. japonica (Rice): CYP93G1, Cytochrome P450 93G1 (Q0JFI2; physiological direction left-to-right; experimental; PMID:24843076)

Literature: PMID:10652133, PMID:24843076, PMID:20132953
